Compound: Phenanthrene-1,2-oxide
KEGG compound C11431

Properties:
  Formula: C14H10O
  Exact mass: 194.0732
  Mol weight: 194.23

Reactions:
  Phenanthrene + Oxygen + NADH + H+ <=> Phenanthrene-1,2-oxide + H2O + NAD+ (R05654, EC 1.14.13.-)
  Phenanthrene-1,2-oxide <=> 1-Phenanthrol (R05656)

Pathways:
  Polycyclic aromatic hydrocarbon degradation (map00624)
  Microbial metabolism in diverse environments (map01120)

Cross-references:
  CAS: 66226-25-3
  PubChem: 13603
  ChEBI: 28668 37094
  J-GLOBAL: J2.774.408G
